oxalate decarboxylase (EC 4.1.1.2): catalytic mechanism

Oxalate decarboxylase (OxdC), isolated from Bacillus subtilus, catalyses the conversion of oxalate into formate and carbon dioxide. OxdC is part of the bicupin (contain two copies of the cupin domain) subset of the cupin superfamily. The enzymes requires Mn(II) and dioxygen as cofactors. The enzyme contains two manganese binding sites but it is currently thought that only the N-terminal site I possesses catalytic activity and that the C-terminal site II is structural. However, the matter is the subject of ongoing debate. Further, this enzyme contains an unusual cofactor in the form of molecular oxygen, which is thought to act as an activator to the Mn(II) centre by increasing its redox potential.
Reference protein: Oxalate decarboxylase OxdC, oxdC (O34714) of Bacillus subtilis (strain 168)
Reaction: oxalate(2-) (CHEBI:30623) + hydron (CHEBI:15378) => formate (CHEBI:15740) + carbon dioxide (CHEBI:16526)

Catalytic residues:
- His95 (His95 in PDB 1uw8 chain A, CATH 2.60.120.10): metal ligand
- His97 (His97 in PDB 1uw8 chain A, CATH 2.60.120.10): metal ligand
- Arg92 (Arg92 in PDB 1uw8 chain A, CATH 2.60.120.10): attractive charge-charge interaction, electrostatic stabiliser, hydrogen bond donor
- Glu101 (Glu101 in PDB 1uw8 chain A, CATH 2.60.120.10): metal ligand
- His140 (His140 in PDB 1uw8 chain A, CATH 2.60.120.10): metal ligand
- Glu162 (Glu162 in PDB 1uw8 chain A, CATH 2.60.120.10): electrostatic stabiliser, hydrogen bond acceptor, hydrogen bond donor, proton acceptor, proton donor

Mechanism proposal 1 (rating 3 of 3): Mono-protonated oxalate binds to the Mn(II) ion in site I. Dioxygen coordinates to the metal to form a Mn(III)-superoxo species. The carboxylic acid of oxalate is deprotonated by Glu162 with concomitant electron transfer to Mn(III) to form the Mn(II)-bound oxalate radical anion. This intermediate decarboxylates to form the Mn(II)-bound formyl carbon-centred radical intermediate. This intermediate is then protonated by Glu162 with concomitant electron transfer from Mn(II) to form Mn(III)-bound formate. Formate and dioxygen dissociate to leave the enzyme in the resting state.
Step 1. Oxalate coordinates to the Mn(II) centre.
Step 2. Dioxygen forms a bond to the Mn(II) centre through coligation.
Step 3. Glu162 activates the Mn(III)-bound oxalate through deprotonation. This causes the oxalate bridging oxygen to transfer an electron to the Mn(III) centre. Deprotonation of oxalate is accompanied by electron transfer from the bridging oxygen to the manganese centre. It should be noted that the oxalate radical exists as a hybrid of two resonance forms: with the charges of the carbonyl separated and with the carbonyl as normal. The former is more favoured (70:30) and has been shown as such.
Step 4. The oxalate radical anion decarboxylates.
Step 5. The Mn(II) centre transfers an electron to the formyl intermediate carbon. The newly formed carbanion then deprotonates Glu162.
Step 6. Oxygen dissociates from the Mn(III) centre, regenerating the Mn(II) centre. It is unclear whether the oxygen cofactor or the formate product dissociates first. However, the dissociation of the oxygen cofactor results in the regeneration of the Mn(II) centre. For simplicity, both dissociation events are shown in a single step.
Step 7. An acid, assumed to be water, protonates formate.
Chemical components: coordination, unimolecular elimination by the conjugate base, decarboxylation, radical termination, intermediate terminated, inferred reaction step, electron transfer, radical formation, bond polarisation, cofactor used, heterolysis, intermediate formation, decoordination from a metal ion, proton transfer, colligation, native state of cofactor regenerated, radical propagation, overall product formed, coordination to a metal ion, redox reaction, homolysis, overall reactant used
References: A Closed Conformation ofBacillus subtilisOxalate Decarboxylase OxdC Provides Evidence for the True Identity of the Active Site (PMID:14871895); Multifrequency EPR Studies on the Mn(II) Centers of Oxalate Decarboxylase (PMID:17444678); Characterization of recombinant barley oxalate oxidase expressed by Pichia pastoris (PMID:11862550); Real-Time Monitoring of the Oxalate Decarboxylase Reaction and Probing Hydron Exchange in the Product, Formate, Using Fourier Transform Infrared Spectroscopy† (PMID:16939218); The identity of the active site of oxalate decarboxylase and the importance of the stability of active-site lid conformations1 (PMID:17680775); Investigating the roles of putative active site residues in the oxalate decarboxylase from Bacillus subtilis (PMID:17459326); A structural element that facilitates proton-coupled electron transfer in oxalate decarboxylase. (PMID:22404040); doi:10.1021/bi0200965; Assigning the EPR fine structure parameters of the Mn(II) centers in Bacillus subtilis oxalate decarboxylase by site-directed mutagenesis and DFT/MM calculations. (PMID:24444454)
